Enzyme: PTEN
Organism: Homo sapiens
Modification: phosphorylation
Protein name: Phosphatidylinositol 3,4,5-trisphosphate 3-phosphatase and dual-specificity protein phosphatase PTEN

Substrates and sites (the sources may list a subunit or partner of the modifying enzyme):
1. PTEN: Ser380 [SIGNOR; PMID 22413754]; Thr382 [SIGNOR; PMID 22413754]; Thr383 [SIGNOR; PMID 22413754]
2. PTK2: Tyr397 [REACH, SIGNOR; PMID 10400703, 17880912, 18021457]